# Vindesine sulfate (JAN/USAN)
KEGG drug D01769
Also called: Fildesin (TN)

## Properties
  Formula: C43H55N5O7. H2SO4
  Exact mass: 851.3775
  Mol weight: 852.01

## Efficacy
  Antineoplastic, Tubulin polymerization inhibitor

## Pathways of the targets
  Gap junction (hsa04540)

## Metabolism
  Enzyme: CYP3A

## Class
  Antineoplastic
  DG01965  Vinca alkaloid antineoplastic
  Metabolizing enzyme substrate
  DG01633  CYP3A/CYP3A4 substrate

## Classification
  Anatomical Therapeutic Chemical (ATC) classification > L ANTINEOPLASTIC AND IMMUNOMODULATING AGENTS > L01 ANTINEOPLASTIC AGENTS > L01C PLANT ALKALOIDS AND OTHER NATURAL PRODUCTS > L01CA Vinca alkaloids and analogues > L01CA03 Vindesine
  Therapeutic category of drugs in Japan > 4  Agents affecting cellular function > 42  Antineoplastics > 424  Plant extract preparations > 4240  Plant extract preparations
  Drug groups > Antineoplastic > DG01965  Vinca alkaloid antineoplastic > DG00691  Vindesine
  Drug groups > Metabolizing enzyme substrate > DG01633  CYP3A/CYP3A4 substrate > DG00691  Vindesine
  Target-based classification of drugs > Not elsewhere classified > Cellular process > Cytoskeleton > TUBB
  Drug metabolizing enzymes and transporters [br08309.html] > Drug metabolizing enzymes

## Comment
  Semisynthetic vinblastine derivative
  Therapeutic category: 4240
  ATC code: L01CA03
  Chemical structure group: DG00691
  Product (DG00691): D01769<JP>

## Cross-references
  CAS: 59917-39-4
  PubChem: 7848832
  ChEBI: 32295
  LigandBox: D01769
  J-GLOBAL: J277.863G J300.718I
